CTA1 (SGD:S000002664)
Organism: Saccharomyces cerevisiae S288C
Type: Gene Ontology causal activity model

Annotated activities:
- CTA1 has catalase activity [PMID 3897793]
- CTA1 acts in response to reactive oxygen species [PMID 15893481]
- CTA1 acts in hydrogen peroxide catabolic process [PMID 3897793]
Other statements:
- CTA1 (located in mitochondrial matrix) [PMID 14998369]
- CTA1 (located in peroxisomal matrix) [PMID 1986244]